Relations of Homo sapiens OR7A17 in Comparative Toxicogenomics Database, through Pathway Commons
Pathway Commons computed the links between genes from records about chemicals. Many just mean that two genes share a chemical or a treatment in the cited papers.

OR7A17 is affected by CGP 52608 [PMID 28238834]; aflatoxin B1 [PMID 27153756]; benzo[a]pyrene [PMID 27901495]; crocidolite asbestos [PMID 17331233]; fulvestrant [PMID 31601247].
OR7A17 is in a complex with RORA.